Histone modification in Caenorhabditis elegans
Subsystem of Yilmaz2016 - Genome scale metabolic model - Caenorhabditis elegans (iCEL1273) (BioModels MODEL1604210000), a genome-scale metabolic model of Caenorhabditis elegans. It holds 11 reactions and 33 genes.

- S-Adenosyl-L-methionine + Histone-L-Lysine → Histone N6-methyl-L-lysine + S-Adenosyl-L-homocysteine + H+ in the cytosol. S-adenosyl-L-methionine:histone-L-lysine N6-methyltransferase, encoded by (set-16 or lin-59 or (met-1 or set-12) or set-2 or met-2 or set-11 or mes-2 or set-23 or (dot-1.1 or dot-1.2 or dot-1.3 or dot-1.4 or dot-1.5) or set-4 or set-1) or (set-13 or set-15 or set-21 or set-32 or set-33 or set-6).
- Histone N6-methyl-L-lysine + S-Adenosyl-L-methionine → Histone N6,N6-dimethyl-L-lysine + S-Adenosyl-L-homocysteine + H+ in the cytosol. S-adenosyl-L-methionine:histone-L-lysine N6-methyltransferase (acting on monomethylated residues), encoded by (set-16 or lin-59 or (met-1 or set-12) or set-2 or met-2 or set-11 or mes-2 or set-23 or (dot-1.1 or dot-1.2 or dot-1.3 or dot-1.4 or dot-1.5) or set-4 or set-1) or (set-13 or set-15 or set-21 or set-32 or set-33 or set-6).
- Histone N6,N6-dimethyl-L-lysine + S-Adenosyl-L-methionine → Histone N6,N6,N6-trimethyl-L-lysine + S-Adenosyl-L-homocysteine + H+ in the cytosol. S-adenosyl-L-methionine:histone-L-lysine N6-methyltransferase (acting on dimethylated residues), encoded by (set-16 or lin-59 or (met-1 or set-12) or set-2 or met-2 or set-11 or mes-2 or set-23 or (dot-1.1 or dot-1.2 or dot-1.3 or dot-1.4 or dot-1.5) or set-4 or set-1) or (set-13 or set-15 or set-21 or set-32 or set-33 or set-6).
- Histone N6,N6-dimethyl-L-lysine + 2-Oxoglutarate + O2 → Histone N6-methyl-L-lysine + Succinate + Formaldehyde + CO2 in the cytosol. protein-N6,N6-dimethyl-L-lysine,2-oxoglutarate:oxygen oxidoreductase, encoded by jhdm-1.
- Histone N6-methyl-L-lysine + 2-Oxoglutarate + O2 → Histone-L-Lysine + Succinate + Formaldehyde + CO2 in the cytosol. protein-N6-methyl-L-lysine,2-oxoglutarate:oxygen oxidoreductase, encoded by jhdm-1.
- Acetyl-CoA + Histone-L-Lysine ⇌ CoA + Histone N6-acetyl-L-lysine + H+ in the cytosol. Acetyl-CoA:histone acetyltransferase, encoded by ((C49F5.5 or cbp-1) or lsy-12 or mys-1 or oga-1 or hat-1 or elpc-3 or mys-2 or pcaf-1) or mys-4.
Boundary reactions, cytosol, leaves the system: Histone N6-methyl-L-lysine; Histone N6,N6-dimethyl-L-lysine; Histone N6,N6,N6-trimethyl-L-lysine; Histone N6-acetyl-L-lysine; Histone-L-Lysine.

Genes: set-16, lin-59, met-1, set-12, set-2, met-2, set-11, mes-2, set-23, dot-1.1, dot-1.2, dot-1.3, dot-1.4, dot-1.5, set-4, set-1, set-13, set-15, set-21, set-32, set-33, set-6, C49F5.5, cbp-1, lsy-12, mys-1, oga-1, hat-1, elpc-3, mys-2, pcaf-1, mys-4, jhdm-1